L-isoleucine biosynthesis in Acinetobacter baumannii (strain AYE)

Class: Amino-acid biosynthesis

Sub-pathway: L-isoleucine from 2-oxobutanoate
Step 2 of 4: Ketol-acid reductoisomerase (NADP(+)), gene ilvC (ABAYE3238), UniProt B0V5G8, EC 1.1.1.86
  (2R)-2,3-dihydroxy-3-methylbutanoate + NADP(+) = (2S)-2-acetolactate + NADPH + H(+) [RHEA:22068]
  (2R,3R)-2,3-dihydroxy-3-methylpentanoate + NADP(+) = (S)-2-ethyl-2-hydroxy-3-oxobutanoate + NADPH + H(+) [RHEA:13493]
  Cofactors: Mg(2+)
  Function: Involved in the biosynthesis of branched-chain amino acids (BCAA). Catalyzes an alkyl-migration followed by a ketol-acid reduction of (S)-2-acetolactate (S2AL) to yield (R)-2,3-dihydroxy-isovalerate. In the isomerase reaction, S2AL is rearranged via a Mg-dependent methyl migration to produce 3-hydroxy-3-methyl-2-ketobutyrate (HMKB). In the reductase reaction, this 2-ketoacid undergoes a metal-dependent reduction by NADPH to yield (R)-2,3-dihydroxy-isovalerate.
  Evidence for the pathway: by sequence model
Step 3 of 4: Dihydroxy-acid dehydratase, gene ilvD (ABAYE0023), UniProt B0VAE1, EC 4.2.1.9
  (2R)-2,3-dihydroxy-3-methylbutanoate => 3-methyl-2-oxobutanoate + H2O [RHEA:24809]
  (2R,3R)-2,3-dihydroxy-3-methylpentanoate => (S)-3-methyl-2-oxopentanoate + H2O [RHEA:27694]
  Cofactors: [2Fe-2S] cluster, Mg(2+)
  Function: Functions in the biosynthesis of branched-chain amino acids. Catalyzes the dehydration of (2R,3R)-2,3-dihydroxy-3-methylpentanoate (2,3-dihydroxy-3-methylvalerate) into 2-oxo-3-methylpentanoate (2-oxo-3-methylvalerate) and of (2R)-2,3-dihydroxy-3-methylbutanoate (2,3-dihydroxyisovalerate) into 2-oxo-3-methylbutanoate (2-oxoisovalerate), the penultimate precursor to L-isoleucine and L-valine, respectively.
  Evidence for the pathway: by sequence model
